Left side:
- dihydro-heme d1 [dihydro-ferroheme d1(4−)]: CHEBI:140498; formula C34H28FeN4O10, charge -4; SMILES CC1=C(CCC(=O)[O-])C2=Cc3c(CCC(=O)[O-])c(C)c4n3[Fe-2]35N6C(=CC1=[N+]23)C(=O)[C@](C)(CC(=O)[O-])C6=CC1=[N+]5C(=C4)[C@@](C)(CC(=O)[O-])C1=O
- A [hydrogen acceptor]: CHEBI:13193; formula R, charge 0; SMILES *
Right side:
- heme d1 [ferroheme d1(4−)]: CHEBI:60549; formula C34H26FeN4O10, charge -4; SMILES Cc1c(CCC(=O)[O-])c2n3c1C=C1C(=O)[C@](C)(CC(=O)[O-])C4=[N+]1[Fe-2]31n3c(c(C)c(/C=C/C(=O)[O-])c3=C2)=CC2=[N+]1C(=C4)C(=O)[C@]2(C)CC(=O)[O-]
- AH2 [hydrogen donor]: CHEBI:17499; formula H2R, charge 0; SMILES [H]*[H]
Reaction SMILES (left to right): CC1=C(CCC(=O)[O-])C2=CC3=C(CCC(=O)[O-])C(C)=C4/C=C5\[N+]6=C(/C=C7\N8/C(=C\C1=[N+]2[Fe-2]86N34)C(=O)[C@]7(C)CC(=O)[O-])C(=O)[C@]5(C)CC(=O)[O-].*>>CC1=C2/C=C3/C(=O)[C@](C)(CC(=O)[O-])C4=[N+]3[Fe-2]35N2C(=C1CCC(=O)[O-])C=C1C(/C=C/C(=O)[O-])=C(C)/C(=C/C2=[N+]3/C(=C\4)C(=O)[C@]2(C)CC(=O)[O-])N15.[H]*[H]
Status: approved, chemically balanced.

Enzymes curated in Swiss-Prot (1 proteins, 1 organisms):
- Pseudomonas aeruginosa (strain ATCC 15692 / DSM 22644 / CIP 104116 / JCM 14847 / LMG 12228 / 1C / PRS 101 / PAO1): nirN, Dihydro-heme d1 dehydrogenase (Q9I609; physiological direction left-to-right; experimental; PMID:25204657)

Literature: PMID:25204657, PMID:21969545

These participants make up RHEA:56524: dihydro-heme d1 + A = heme d1 + AH2
Cross-references: MetaCyc RXN-15807
